N-acetylmuramate degradation in Aeromonas hydrophila subsp. hydrophila (strain ATCC 7966 / DSM 30187 / BCRC 13018 / CCUG 14551 / JCM 1027 / KCTC 2358 / NCIMB 9240 / NCTC 8049)

Class: Amino-sugar metabolism

Member: N-acetylmuramic acid 6-phosphate etherase, gene murQ (AHA_0413), UniProt A0KFC0, EC 4.2.1.126
  N-acetyl-D-muramate 6-phosphate + H2O = N-acetyl-D-glucosamine 6-phosphate + (R)-lactate [RHEA:26410]
  Evidence for the pathway: by sequence model
